MNXR117734: 3-[(3aS,4S,5R,7aS)-5-hydroxy-7a-methyl-1-oxo-octahydro-1H-inden-4-yl]-3-hydroxypropanoate dehydrogenase

Reaction: NADH + H(+) + 3-[(3aS,4S,5R,7aS)-5-hydroxy-7a-methyl-1-oxo-octahydro-1H-inden-4-yl]-3-oxopropanoyl-CoA = NAD(+) + 3-[(3aS,4S,5R,7aS)-5-hydroxy-7a-methyl-1-oxo-octahydro-1H-inden-4-yl]-3-hydroxypropanoyl-CoA
Mass and charge balanced.
EC numbers: 1.1.1.35 (3-hydroxyacyl-CoA dehydrogenase)

The same reaction in each source database:
- MetaCyc RXN-12750 (3-[(3aS,4S,5R,7aS)-5-hydroxy-7a-methyl-1-oxo-octahydro-1H-inden-4-yl]-3-hydroxypropanoate dehydrogenase): 3-[(3aS,4S,5R,7aS)-5-hydroxy-7a-methyl-1-oxo-octahydro-1H-inden-4-yl]-3-hydroxypropanoyl-CoA + NAD+ => 3-[(3aS,4S,5R,7aS)-5-hydroxy-7a-methyl-1-oxo-octahydro-1H-inden-4-yl]-3-oxopropanoyl-CoA + NADH + H+
- ModelSEED rxn23153 (3-[(3aS,4S,5R,7aS)-5-hydroxy-7a-methyl-1-oxo-octahydro-1H-inden-4-yl]-3-hydroxypropanoate dehydrogenase; RXN-12750.c): NAD + 3-[(3aS,4S,5R,7aS)-5-hydroxy-7a-methyl-1-oxo-octahydro-1H-inden-4-yl]-3-hydroxypropanoyl-CoA = NADH + H+ + 3-[(3aS,4S,5R,7aS)-5-hydroxy-7a-methyl-1-oxo-octahydro-1H-inden-4-yl]-3-oxopropanoyl-CoA
